O-phospho-L-seryl-[myosin light chain] (cpd42497) in ModelSEED biochemistry

Formed in:
- ATP + L-seryl-[myosin light chain] <=> ADP + H+ + O-phospho-L-seryl-[myosin light chain] (rxn49448)
Consumed in:
- H2O + O-phospho-L-seryl-[myosin light chain] <=> Phosphate + L-seryl-[myosin light chain] (rxn48791)